propanoate fermentation to 2-methylbutanoate (MetaCyc pathway; reactions matched in BKMS-react)

- 3-hydroxy-2-methylbutyryl-CoA dehydrogenase (EC 1.1.1.178) [Homo sapiens HSD17B10; Mus musculus Hsd17b10]; 3-hydroxyacyl-CoA dehydrogenase (EC 1.1.1.35) [Homo sapiens EHHADH, HSD17B10, HADH; Mus musculus Ehhadh, Hsd17b10, Hadh; Escherichia coli K-12 fadB, fadJ; Arabidopsis thaliana AIM1, MFP2; Bacillus subtilis subsp. subtilis str. 168 fadN]: (2S,3S)-3-hydroxy-2-methylbutanoyl-CoA + NAD+ = 2-methylacetoacetyl-CoA + NADH + H+
   note: natural substrates
   ids: KEGG R04203; MetaCyc 1.1.1.178-RXN; SABIO-RK 3919; BRENDA BR29237,BS187429
- propionate CoA-transferase (EC 2.8.3.1); glutaconate CoA-transferase (EC 2.8.3.12); 5-hydroxypentanoate CoA-transferase (EC 2.8.3.14); succinyl-CoA:acetate CoA-transferase (EC 2.8.3.18): acetyl-CoA + propanoate = acetate + propanoyl-CoA
   note: natural substrates
   ids: KEGG R00928; MetaCyc PROPIONATE-COA-TRANSFERASE-RXN; SABIO-RK 170; BRENDA BR48124
- short-chain-enoyl-CoA hydratase (EC 4.2.1.150); enoyl-CoA hydratase (EC 4.2.1.17) [Homo sapiens HADHA, ECHS1, EHHADH; Mus musculus Hadha, Echs1, Ehhadh; Escherichia coli K-12 fadB, fadJ, paaF; Arabidopsis thaliana AIM1, ECHIA, At4g16800, MFP2; Bacillus subtilis subsp. subtilis str. 168 fadB]: tiglyl-CoA + H2O = 3-hydroxy-2-methylbutanoyl-CoA
   note: natural substrates
   ids: KEGG R04204; MetaCyc TIGLYLCOA-HYDROXY-RXN; SABIO-RK 3920; BRENDA BS444413
- short-chain 2-methylacyl-CoA dehydrogenase (EC 1.3.8.5) [Homo sapiens ACAD8, ACADSB; Mus musculus Acad8, Acadsb]: (2S)-2-methylbutanoyl-CoA + oxidized electron-transfer flavoprotein + H+ = (E)-2-methylcrotonoyl-CoA + reduced electron-transfer flavoprotein
   note: natural substrates, generic, protein
   ids: MetaCyc 2-METHYLACYL-COA-DEHYDROGENASE-RXN
-  (EC 3.1.2): (2S)-2-methylbutanoyl-CoA + H2O = 2-methylbutanoate + coenzyme A + H+
   note: natural substrates
   ids: MetaCyc RXN-15031
- acetyl-CoA C-acyltransferase (EC 2.3.1.16) [Homo sapiens HADHB, SCP2, ACAA1, ACAA2; Mus musculus Hadhb, Scp2, Acaa1a, Acaa1b, Acaa2; Saccharomyces cerevisiae S288C POT1; Escherichia coli K-12 fadA, fadI; Arabidopsis thaliana KAT1, PED1, KAT5; Bacillus subtilis subsp. subtilis str. 168 fadA]; acetyl-CoA C-acetyltransferase (EC 2.3.1.9) [Homo sapiens ACAT2, ACAA1, ACAT1, ACAA2; Mus musculus Acat2, Acaa1a, Acaa1b, Acat1, Acaa2; Saccharomyces cerevisiae S288C ERG10; Escherichia coli K-12 atoB, yqeF; Arabidopsis thaliana ACCT1, ACCT2; Bacillus subtilis subsp. subtilis str. 168 mmgA]: 2-methylacetoacetyl-CoA + CoA = acetyl-CoA + propionyl-CoA
   note: natural substrates
   ids: KEGG R00927; MetaCyc METHYLACETOACETYLCOATHIOL-RXN; SABIO-RK 1247; BRENDA BS407013
Gene names in square brackets are Swiss-Prot proteins with that EC number.